Candidate Homo sapiens genes, from OCR of the figure and alias matching: SMAD2, SMAD3, SNAI3-AS1, UPF1, SMAD7, NDUFA13

Caption: A schematic model depicting the functions of SNAI3‐AS1 in HCC. SNAI3‐AS1 induced EMT by binding UPF1, regulating Smad7 expression, and inducing activation of the TGF‐β/Smad pathway
Paper: Long non‐coding RNA SNAI3‐AS1 promotes the proliferation and metastasis of hepatocellular carcinoma by regulating the UPF1/Smad7 signalling pathway. Yarui Li, et al. J Cell Mol Med. 2019 Sep;23(9):6271-6282. PMC6714236, Figure 7
Pathway figure: A schematic model depicting the functions of SNAI3‐AS1 in HCC
